Sources of NAD(P)H and flavoprotein (FP) autofluorescence in mitochondria
Multiphoton imaging reveals axial differences in metabolic autofluorescence signals along the kidney proximal tubule. Milica Bugarski, et al. Am J Physiol Renal Physiol. 2018 Dec 1;315(6):F1613-F1625. PMC6336998, Fig. 1

Sources of NAD(P)H and flavoprotein (FP) autofluorescence in mitochondria. A: NADH is generated from NAD+ in the cytosol from the conversion of lactate (Lac) to pyruvate (Pyr) and in mitochondria by beta oxidation of fatty acids (FAs) and the citric acid (TCA) cycle. NADH is oxidized back to NAD+ by complex I in the respiratory chain (RC). NADPH is generated in the cytosol by the pentose phosphate pathway (PPP). B: FPs are present in many different enzymes and in most cases are not fluorescent. Previous studies in isolated kidney mitochondria have suggested that the main sources of FP fluorescence are the electron transfer flavoprotein (ETF), which transfers electrons released from beta oxidation to the RC, and lipoamide dehydrogenase (LipDH), which is incorporated into the enzyme complexes α-ketoglutarate-dehydrogenase (OGDH) and pyruvate-dehydrogenase (PDH). OGDH is involved in the metabolism of glutamine (Glut) and converts α-ketoglutarate to succinate in the TCA. OGDH, oxoglutarate dehydrogenase.

Text mining of the figure suggests these Homo sapiens genes: PDHX, DLD, PDHA2, PDHB, DLAT, PDHA1, OGDH, TEAD2, SLC2A1
